pot1 (ZFIN:ZDB-GENE-110324-1)
GO-CAM causal activity model. Organism: Danio rerio.

Annotated activities:
- pot1 has protein binding; input acd [physical interaction: PMID 21311760]